# PLK2
Type: protein
Organism: Homo sapiens
Identifier: Q9NYY3
Protein name: Serine/threonine-protein kinase PLK2

Targets:
1. PLK2 up-regulates the activity of APP by phosphorylation at Thr743. PMID 28257888
2. PLK2 up-regulates CENPJ by phosphorylation at Ser589, Ser595. PMID 20531387
3. PLK2 up-regulates the activity of LRPAP1 by phosphorylation. PMID 21382555
4. PLK2 up-regulates NPM1 by phosphorylation at Ser4. PMID 15190079
5. PLK2 up-regulates the activity of RAPGEF2 by phosphorylation. PMID 21382555
6. PLK2 up-regulates the activity of TP53 by phosphorylation. PMID 29448085
7. PLK2 down-regulates FBXW7 by phosphorylation at Ser176. PMID 22399798
8. PLK2 down-regulates the activity of SNCA by phosphorylation at Ser129. PMID 19889641
9. PLK2 down-regulates the activity of SNCB by phosphorylation at Ser118. PMID 19889641
10. PLK2 down-regulates the activity of TP73 by phosphorylation at Ser48. PMID 26625870